Organism: Homo sapiens
Source: CORUM
Purification: anti tag coimmunoprecipitation
Reference: PMID 12134158

Subunits (2):
- DOCK1 (dedicator of cytokinesis 1): Dedicator of cytokinesis protein 1
- ELMO1 (engulfment and cell motility 1): Engulfment and cell motility protein 1

Complex: ELMO1-DOCK1 complex
Dock-ELMO complex functions as an unconventional two-part exchange factor for Rac.
Functions: protein binding; cell migration; Rac protein signal transduction
